Relations of Homo sapiens TNC in Comparative Toxicogenomics Database, through Pathway Commons
Pathway Commons computed the links between genes from records about chemicals. Many just mean that two genes share a chemical or a treatment in the cited papers.

TNC controls expression of RELA [PMID 34463846]; TGFB1 [PMID 34463846]; TLR4 [PMID 34463846].
TNC has its expression controlled by ESR2 [PMID 19059307]; IFNA1 [PMID 20370541]; IFNA13 [PMID 20370541]; NOG [PMID 27188386]; SMAD3 [PMID 24374174]; TGFB1 [PMID 30165855]; TGFB3 [PMID 24374174].
TNC has its state changed by AQP7 [PMID 11972053, 32406909]; AQP9 [PMID 11972053, 19341753, 32406909]; AS3MT [PMID 28537708, 32406909]; CTSL [PMID 23968587, 32406909]; GSTO1 [PMID 16930657, 32406909]; PNP [PMID 12928150, 19248796, 32406909]; SLCO1B1 [PMID 16479312, 32406909].
TNC is affected by 17beta-estradiol [PMID 20226447, 20660070, 20823114, 30165855]; 2,2',5,5'-tetrachlorobiphenyl [PMID 36804509]; 2,3,7,8-tetrachlorodibenzodioxine [PMID 15034205, 16611356, 17586704, 21570461, 26377647, 29704546 and 2 more]; 2-methylcholine [PMID 21179406]; 3-Nitrobenzanthrone [PMID 34036453]; 3-isobutyl-1-methyl-7H-xanthine [PMID 16997883]; 4,4'-sulfonyldiphenol [PMID 34186270]; 5-aza-2'-deoxycytidine [PMID 23300844]; 5-azacytidine [PMID 20823114]; 8-Br-cAMP [PMID 16997883, 20147733]; Arsenic [PMID 25304211]; Bisphenol B [PMID 34186270]; CGP 52608 [PMID 28238834]; CH-223191 [PMID 29704546]; Copper [PMID 30911355]; N(alpha)-methyl-L-tryptophan [PMID 31054353]; N-acetyl-L-cysteine [PMID 32947957]; N-methyl-N'-nitro-N-nitrosoguanidine [PMID 12634122]; S-(1,2-dichlorovinyl)-L-cysteine [PMID 35811015]; Salinomycin [PMID 19682730]; Zinc deficiency [PMID 16979875]; acrolein [PMID 32699268]; acrylamide [PMID 32763439]; aflatoxin B1 [PMID 27153756]; all-trans-retinoic acid [PMID 21934132, 23724009, 24374174].
TNC is affected by alpha-pinene [PMID 32699268]; antimycin A [PMID 33512557]; aristolochic acid A [PMID 33212167]; arsenite(3-) [PMID 32406909]; azoxystrobin [PMID 33512557]; belinostat [PMID 26272509, 27188386]; benzene [PMID 31154059]; benzo[a]pyrene [PMID 15034205, 20064835, 20713471, 21569818, 22228805, 26001963 and 4 more]; benzo[a]pyrene diol epoxide I [PMID 20382639]; bis(2-ethylhexyl) phthalate [PMID 31163220]; bisphenol A [PMID 23704952, 27685785, 32156529, 33024228, 34186270, 35504463 and 1 more]; bisphenol F [PMID 34186270]; boron molecular entity [PMID 30684454]; bucladesine [PMID 20823114]; butan-1-ol [PMID 29432896]; butanal [PMID 26079696]; cadmium atom [PMID 31154059]; calcitriol [PMID 12040012]; capsaicin [PMID 33512557]; carbamazepine [PMID 25979313]; chelator [PMID 30911355]; cisplatin [PMID 20705681, 21151649, 22023808, 23300844, 27392435]; cyclosporin A [PMID 20106945, 22147139, 27989131]; deguelin [PMID 33512557]; dexamethasone [PMID 16997883].
TNC is affected by diazepam [PMID 19114084]; diisononyl phthalate [PMID 31154059]; dorsomorphin [PMID 27188386]; doxorubicin [PMID 15033991, 29385562, 29803840, 30031762, 36227756]; entinostat [PMID 26272509, 27188386]; ethyl methanesulfonate [PMID 23649840]; fenpyroximate [PMID 33512557]; formaldehyde [PMID 20655997, 23649840]; ibuprofen [PMID 17070997]; iron dichloride [PMID 35984750]; isobutanol [PMID 29432896]; lead(0) [PMID 28903495]; lipopolysaccharide [PMID 35811015]; lithium chloride [PMID 15711924]; losartan [PMID 15100363, 32947957]; medroxyprogesterone acetate [PMID 20823114]; methotrexate [PMID 17400583]; methyl methanesulfonate [PMID 23649840]; methylarsonous acid [PMID 22108045]; methylmercury chloride [PMID 23179753, 26272509, 27188386]; nickel atom [PMID 12540486, 25583101]; nickel sulfate [PMID 22714537]; ozone [PMID 9533934, 19555225, 23033980, 32699268]; paclitaxel [PMID 20705681]; paracetamol [PMID 26690555, 29067470, 29246445].
TNC is affected by paraquat [PMID 26345256, 32680482, 34463846]; perfluorooctanoic acid [PMID 36326898]; phorbol 13-acetate 12-myristate [PMID 16979875]; picoxystrobin [PMID 33512557]; progesterone [PMID 18692832, 19690047, 20226447, 20660070, 20864642, 21795739 and 1 more]; pyrimidifen [PMID 33512557]; raloxifene hydrochloride [PMID 14699072, 19059307, 32947957]; rofecoxib [PMID 17070997]; rotenone [PMID 29955902, 33512557]; silicon dioxide [PMID 25895662]; silver molecular entity [PMID 32447489]; sodium arsenite [PMID 12727804, 29049844, 29301061, 37682722]; sodium dodecyl sulfate [PMID 31734321]; sulforaphane [PMID 31838189]; tamoxifen [PMID 19059307]; tebufenpyrad [PMID 33512557]; temozolomide [PMID 31758290]; tert-butyl hydroperoxide [PMID 15336504]; thapsigargin [PMID 22378314]; thifluzamide [PMID 33512557]; trichostatin A [PMID 24935251, 26272509, 27188386]; tunicamycin [PMID 22378314]; valproic acid [PMID 15901671, 19101580, 23179753, 27188386, 28001369, 29154799]; volatile organic compound [PMID 32699268]; vorinostat [PMID 27188386].
TNC is affected by zidovudine [PMID 20370541]; zoledronic acid [PMID 24714768].
TNC is in a complex with G3BP1; RORA.